A KEGG ortholog group

Pathways:
* Cadherin signaling (map04519)

Diseases:
* Dentatorubropallidoluysian atrophy (this ortholog) (H00060)
* Congenital hypotonia, epilepsy, developmental delay, and digital anomalies (H03011)

The ortholog described above: atrophin-1 (dentatorubral-pallidoluysian atrophy protein)
KEGG ortholog K05626
Symbol: DRPLA

Genes in model organisms:
* Homo sapiens (human): ATN1
* Mus musculus (house mouse): Atn1
* Rattus norvegicus (rat): Atn1

References:
* Ellerby LM et al. Cleavage of atrophin-1 at caspase site aspartic acid 109 modulates cytotoxicity. J Biol Chem 274:8730-6 (1999) doi:10.1074/jbc.274.13.8730
